Caption: Schematic illustration and energy diagram of the photocatalytic production of H2O2 over a photoactive COF-based material via the ORR pathway or WOR pathway, where potentials are given against the normal hydrogen electrode (NHE) at pH = 0
Paper: Advanced functional porous materials for photocatalytic H2O2 production. Sagarmani Rasaily, et al. Chem Sci. 2026 May 5;17(27). PMC13195521, S2
Pathway figure: Schematic illustration and energy diagram of the photocatalytic production of H2O2 over a photoactive COF-based material via the ORR pathway or WOR pathway, where potentials are given against the normal hydrogen electrode (NHE) at pH = 0
